Automatic matches of the figure's words to Homo sapiens gene names (unchecked): MTOR, RGS4, RPTOR, NOS3

Caption: Increased RGS4 degradation induced by NO release subsequent to angiogenesis/arteriogenesis in the heart acts as a hypertrophic switch that promotes a growth response in cardiomyocytes. Loss of RGS4 relieves G protein inhibition; thus, Gα/Gβγ subunits are prone to propagate hypertrophic signaling. This is most likely initiated by freely dissociated Gβγ subunits through activation of the PI3Kγ/Akt/mTORC1 pathway. This mechanism occurs in the absence of traditional hypertrophic stimuli.
Paper: NO triggers RGS4 degradation to coordinate angiogenesis and cardiomyocyte growth. Irina M. Jaba, et al. J Clin Invest. 2013 Apr 1;123(4):1718-1731. PMC3613910, F9
Pathway figure: NO triggers RGS4 degradation to coordinate angiogenesis and cardiomyocyte growth
